Pathway: CDP-diacylglycerol biosynthesis
Organism: Rattus norvegicus (Rat)

Class: Phospholipid metabolism

Sub-pathway: CDP-diacylglycerol from sn-glycerol 3-phosphate
Step 1 of 3: Glycerol-3-phosphate acyltransferase 1, mitochondrial, gene Gpam, UniProt P97564, EC 2.3.1.15
  sn-glycerol 3-phosphate + an acyl-CoA = a 1-acyl-sn-glycero-3-phosphate + CoA [RHEA:15325] PMID:10446428
  sn-glycerol 3-phosphate + hexadecanoyl-CoA => 1-hexadecanoyl-sn-glycero-3-phosphate + CoA [RHEA:35723] PMID:22905194
  (9Z,12Z)-octadecadienoyl-CoA + sn-glycerol 3-phosphate => 1-(9Z,12Z)-octadecadienoyl-sn-glycero-3-phosphate + CoA [RHEA:37203]
  sn-glycerol 3-phosphate + (9Z)-octadecenoyl-CoA => 1-(9Z-octadecenoyl)-sn-glycero-3-phosphate + CoA [RHEA:37199]
  sn-glycerol 3-phosphate + octadecanoyl-CoA => 1-octadecanoyl-sn-glycero-3-phosphate + CoA [RHEA:37195]
  dodecanoyl-CoA + sn-glycerol 3-phosphate => 1-dodecanoyl-sn-glycerol 3-phosphate + CoA [RHEA:35727]
  1-acyl-sn-glycero-3-phospho-(1'-sn-glycerol) + an acyl-CoA => a 1,2-diacyl-sn-glycero-3-phospho-(1'-sn-glycerol) + CoA [RHEA:33203]
  Location: Mitochondrion outer membrane; Peripheral membrane protein
  Function: Mitochondrial membrane protein that catalyzes the essential first step of biosynthesis of glycerolipids such as triglycerides, phosphatidic acids and lysophosphatidic acids (PubMed:10446428, PubMed:22905194). Esterifies acyl-group from acyl-coenzyme A (acyl-CoA) to the sn-1 position of glycerol-3-phosphate, to produce lysophosphatidic acid (PubMed:10446428, PubMed:22905194). Has a narrow hydrophobic binding cleft that selects for a linear acyl chain (By similarity). Catalytic activity is higher for substrates with a 16-carbon acyl chain (By similarity).
  Evidence for the pathway: experimental (PMID:10446428)
Step 1 of 3: Glycerol-3-phosphate acyltransferase 2, mitochondrial, gene Gpat2, UniProt D3ZI76, EC 2.3.1.15, 2.3.1.51
  sn-glycerol 3-phosphate + an acyl-CoA => a 1-acyl-sn-glycero-3-phosphate + CoA [RHEA:15325]
  a 1-acyl-sn-glycero-3-phosphate + an acyl-CoA => a 1,2-diacyl-sn-glycero-3-phosphate + CoA [RHEA:19709]
  1-(9Z-octadecenoyl)-sn-glycero-3-phosphate + (9Z)-octadecenoyl-CoA => 1,2-di-(9Z-octadecenoyl)-sn-glycero-3-phosphate + CoA [RHEA:37131]
  1-(9Z-octadecenoyl)-sn-glycero-3-phosphate + (5Z,8Z,11Z,14Z)-eicosatetraenoyl-CoA => 1-(9Z)-octadecenoyl-2-(5Z,8Z,11Z,14Z)-eicosatetraenoyl-sn-glycero-3-phosphate + CoA [RHEA:37443]
  (5Z,8Z,11Z,14Z)-eicosatetraenoyl-CoA + sn-glycerol 3-phosphate => 1-(5Z,8Z,11Z,14Z-eicosatetraenoyl)-sn-glycero-3-phosphate + CoA [RHEA:37463]
  Regulation: Inhibited by N-ethylmaleimide (NEM).
  Location: Mitochondrion outer membrane; Multi-pass membrane protein
  Function: Transfers an acyl-group from acyl-ACP to the sn-1 position of glycerol-3-phosphate producing a lysophosphatidic acid (LPA), an essential step for the triacylglycerol (TAG) and glycerophospholipids. In vitro also transfers an acyl-group from acyl-ACP to the LPA producing a phosphatidic acid (PA). Prefers arachidonoyl-CoA as the acyl donor. Required for primary processing step during piRNA biosynthesis. Molecular mechanisms by which it promotes piRNA biosynthesis are unclear and do not involve its acyltransferase activity.
  Evidence for the pathway: by similarity
Step 1 of 3: Glycerol-3-phosphate acyltransferase 3, gene Gpat3, UniProt Q4V8J4, EC 2.3.1.15, 2.3.1.51
  sn-glycerol 3-phosphate + an acyl-CoA => a 1-acyl-sn-glycero-3-phosphate + CoA [RHEA:15325]
  a 1-acyl-sn-glycero-3-phosphate + an acyl-CoA => a 1,2-diacyl-sn-glycero-3-phosphate + CoA [RHEA:19709]
  dodecanoyl-CoA + sn-glycerol 3-phosphate => 1-dodecanoyl-sn-glycerol 3-phosphate + CoA [RHEA:35727]
  sn-glycerol 3-phosphate + hexadecanoyl-CoA => 1-hexadecanoyl-sn-glycero-3-phosphate + CoA [RHEA:35723]
  sn-glycerol 3-phosphate + (9Z)-octadecenoyl-CoA => 1-(9Z-octadecenoyl)-sn-glycero-3-phosphate + CoA [RHEA:37199]
  (9Z,12Z)-octadecadienoyl-CoA + sn-glycerol 3-phosphate => 1-(9Z,12Z)-octadecadienoyl-sn-glycero-3-phosphate + CoA [RHEA:37203]
  1-tetradecanoyl-sn-glycerol 3-phosphate + (9Z)-octadecenoyl-CoA => 1-tetradecanoyl-2-(9Z)-octadecenoyl-sn-glycero-3-phosphate + CoA [RHEA:37187]
  1-hexadecanoyl-sn-glycero-3-phosphate + (9Z)-octadecenoyl-CoA => 1-hexadecanoyl-2-(9Z-octadecenoyl)-sn-glycero-3-phosphate + CoA [RHEA:33187]
  1-(9Z-octadecenoyl)-sn-glycero-3-phosphate + (9Z)-octadecenoyl-CoA => 1,2-di-(9Z-octadecenoyl)-sn-glycero-3-phosphate + CoA [RHEA:37131]
  1-(6Z,9Z,12Z-octadecatrienoyl)-sn-glycero-3-phosphate + (9Z)-octadecenoyl-CoA => (6Z,9Z,12Z)-octadecatrienoyl-2-(9Z)-octadecenoyl-sn-glycero-3-phosphate + CoA [RHEA:37179]
  1-(9Z,12Z,15Z)-octadecatrienoyl-sn-glycero-3-phosphate + (9Z)-octadecenoyl-CoA => 1-(9Z,12Z,15Z)-octadecatrienoyl-2-(9Z)-octadecenoyl-sn-glycero-3-phosphate + CoA [RHEA:37139]
  1-(9Z-octadecenoyl)-sn-glycero-3-phosphate + tetradecanoyl-CoA => 1-(9Z)-octadecenoyl-2-tetradecanoyl-sn-glycero-3-phosphate + CoA [RHEA:37171]
  1-(9Z-octadecenoyl)-sn-glycero-3-phosphate + hexadecanoyl-CoA => 1-(9Z)-octadecenoyl-2-hexadecanoyl-sn-glycero-3-phosphate + CoA [RHEA:37143]
  1-(9Z-octadecenoyl)-sn-glycero-3-phosphate + octadecanoyl-CoA => 1-(9Z-octadecenoyl)-2-octadecanoyl-sn-glycero-3-phosphate + CoA [RHEA:37147]
  1-(9Z-octadecenoyl)-sn-glycero-3-phosphate + (9Z,12Z)-octadecadienoyl-CoA => 1-(9Z)-octadecenoyl-2-(9Z,12Z)-octadecadienoyl-sn-glycero-3-phosphate + CoA [RHEA:37159]
  1-(5Z,8Z,11Z,14Z-eicosatetraenoyl)-sn-glycero-3-phosphate + (9Z)-octadecenoyl-CoA => 1-(5Z,8Z,11Z,14Z)-eicosatetraenoyl-2-(9Z)-octadecenoyl-sn-glycero-3-phosphate + CoA [RHEA:37455]
  Location: Endoplasmic reticulum membrane; Multi-pass membrane protein
Step 2 of 3: 1-acyl-sn-glycerol-3-phosphate acyltransferase delta, gene Agpat4, UniProt Q924S1, EC 2.3.1.51
  a 1-acyl-sn-glycero-3-phosphate + an acyl-CoA => a 1,2-diacyl-sn-glycero-3-phosphate + CoA [RHEA:19709]
  (4Z,7Z,10Z,13Z,16Z,19Z)-docosahexaenoyl-CoA + 1-hexadecanoyl-sn-glycero-3-phosphate => 1-hexadecanoyl-2-(4Z,7Z,10Z,13Z,16Z,19Z-docosahexaenoyl)-sn-glycero-3-phosphate + CoA [RHEA:55300]
  1-octadecanoyl-sn-glycero-3-phosphate + (9Z,12Z)-octadecadienoyl-CoA => 1-octadecanoyl-2-(9Z,12Z-octadecadienoyl)-sn-glycero-3-phosphate + CoA [RHEA:55304]
  1-octadecanoyl-sn-glycero-3-phosphate + (4Z,7Z,10Z,13Z,16Z,19Z)-docosahexaenoyl-CoA => 1-octadecanoyl-2-(4Z,7Z,10Z,13Z,16Z,19Z-docosahexaenoyl)-sn-glycero-3-phosphate + CoA [RHEA:55308]
  (4Z,7Z,10Z,13Z,16Z,19Z)-docosahexaenoyl-CoA + 1-(9Z-octadecenoyl)-sn-glycero-3-phosphate => 1-(9Z-octadecenoyl)-2-(4Z,7Z,10Z,13Z,16Z,19Z-docosahexaenoyl)-sn-glycero-3-phosphate + CoA [RHEA:55312]
  Location: Endoplasmic reticulum membrane; Multi-pass membrane protein
  Function: Converts 1-acyl-sn-glycerol-3-phosphate (lysophosphatidic acid or LPA) into 1,2-diacyl-sn-glycerol-3-phosphate (phosphatidic acid or PA) by incorporating an acyl moiety at the sn-2 position of the glycerol backbone (By similarity). Exhibits high acyl-CoA specificity for polyunsaturated fatty acyl-CoA, especially docosahexaenoyl-CoA (22:6-CoA, DHA-CoA) (By similarity).
Step 3 of 3: Phosphatidate cytidylyltransferase 1, gene Cds1, UniProt O35052, EC 2.7.7.41
  a 1,2-diacyl-sn-glycero-3-phosphate + CTP + H(+) => a CDP-1,2-diacyl-sn-glycerol + diphosphate [RHEA:16229] PMID:29253589, PMID:30862571, PMID:9083091, PMID:9345289
  1-octadecanoyl-2-(5Z,8Z,11Z,14Z-eicosatetraenoyl)-sn-glycero-3-phosphate + CTP + H(+) => 1-octadecanoyl-2-(5Z,8Z,11Z,14Z-eicosatetraenoyl)-sn-glycero-3-cytidine-5'-diphosphate + diphosphate [RHEA:45648]
  1-octadecanoyl-2-(9Z,12Z-octadecadienoyl)-sn-glycero-3-phosphate + CTP + H(+) => 1-octadecanoyl-2-(9Z,12Z-octadecadienoyl)-sn-glycero-3-cytidine-5'-diphosphate + diphosphate [RHEA:45660]
  1-hexadecanoyl-2-(5Z,8Z,11Z,14Z-eicosatetraenoyl)-sn-glycero-3-phosphate + CTP + H(+) => 1-hexadecanoyl-2-(5Z,8Z,11Z,14Z-eicosatetraenoyl)-sn-glycero-3-cytidine-5'-diphosphate + diphosphate [RHEA:45652]
  1,2-di-(5Z,8Z,11Z,14Z)-eicosatetraenoyl-sn-glycero-3-phosphate + CTP + H(+) => 1,2-di-(5Z,8Z,11Z,14Z-eicosatetraenoyl)-sn-glycero-3-cytidine-5'-diphosphate + diphosphate [RHEA:45656]
  1-octadecanoyl-2-(9Z-octadecenoyl)-sn-glycero-3-phosphate + CTP + H(+) => 1-octadecanoyl-2-(9Z-octadecenoyl)-sn-glycero-3-cytidine-5'-diphosphate + diphosphate [RHEA:45664]
  1-octadecanoyl-2-(4Z,7Z,10Z,13Z,16Z,19Z-docosahexaenoyl)-sn-glycero-3-phosphate + CTP + H(+) => 1-octadecanoyl-2-(4Z,7Z,10Z,13Z,16Z,19Z-docosahexaenoyl)-sn-glycero-3-cytidine-5'-diphosphate + diphosphate [RHEA:45668]
  1,2-di-(9Z,12Z-octadecadienoyl)-sn-glycero-3-phosphate + CTP + H(+) => 1,2-di-(9Z,12Z-octadecadienoyl)-sn-glycero-3-cytidine-5'-diphosphate + diphosphate [RHEA:45672]
  1,2-di-(9Z-octadecenoyl)-sn-glycero-3-phosphate + CTP + H(+) => 1,2-di-(9Z-octadecenoyl)-sn-glycero-3-cytidine-5'-diphosphate + diphosphate [RHEA:45676]
  Cofactors: Mg(2+)
  Regulation: Activated by GTP. Inhibited by CDP-diacylglycerol and by phosphatidylglycerol 4,5-bisphosphate (PPI2).
  Location: Endoplasmic reticulum membrane; Multi-pass membrane protein
  Function: Catalyzes the conversion of phosphatidic acid (PA) to CDP-diacylglycerol (CDP-DAG), an essential intermediate in the synthesis of phosphatidylglycerol, cardiolipin and phosphatidylinositol (PubMed:29253589, PubMed:30862571, PubMed:9083091, PubMed:9345289). Exhibits almost no acyl chain preference for PA, showing no discrimination for the sn-1/sn-2 acyl chain composition of PAs (By similarity). Plays an important role in regulatinng the growth of lipid droplets which are storage organelles at the center of lipid and energy homeostasis (By similarity). Positively regulates the differentiation and development of adipocytes (By similarity).
Step 3 of 3: Phosphatidate cytidylyltransferase 2, gene Cds2, UniProt Q91XU8, EC 2.7.7.41
  a 1,2-diacyl-sn-glycero-3-phosphate + CTP + H(+) => a CDP-1,2-diacyl-sn-glycerol + diphosphate [RHEA:16229] PMID:29253589
  1-octadecanoyl-2-(5Z,8Z,11Z,14Z-eicosatetraenoyl)-sn-glycero-3-phosphate + CTP + H(+) => 1-octadecanoyl-2-(5Z,8Z,11Z,14Z-eicosatetraenoyl)-sn-glycero-3-cytidine-5'-diphosphate + diphosphate [RHEA:45648]
  1-octadecanoyl-2-(9Z,12Z-octadecadienoyl)-sn-glycero-3-phosphate + CTP + H(+) => 1-octadecanoyl-2-(9Z,12Z-octadecadienoyl)-sn-glycero-3-cytidine-5'-diphosphate + diphosphate [RHEA:45660]
  1-hexadecanoyl-2-(5Z,8Z,11Z,14Z-eicosatetraenoyl)-sn-glycero-3-phosphate + CTP + H(+) => 1-hexadecanoyl-2-(5Z,8Z,11Z,14Z-eicosatetraenoyl)-sn-glycero-3-cytidine-5'-diphosphate + diphosphate [RHEA:45652]
  1,2-di-(5Z,8Z,11Z,14Z)-eicosatetraenoyl-sn-glycero-3-phosphate + CTP + H(+) => 1,2-di-(5Z,8Z,11Z,14Z-eicosatetraenoyl)-sn-glycero-3-cytidine-5'-diphosphate + diphosphate [RHEA:45656]
  1-octadecanoyl-2-(9Z-octadecenoyl)-sn-glycero-3-phosphate + CTP + H(+) => 1-octadecanoyl-2-(9Z-octadecenoyl)-sn-glycero-3-cytidine-5'-diphosphate + diphosphate [RHEA:45664]
  1-octadecanoyl-2-(4Z,7Z,10Z,13Z,16Z,19Z-docosahexaenoyl)-sn-glycero-3-phosphate + CTP + H(+) => 1-octadecanoyl-2-(4Z,7Z,10Z,13Z,16Z,19Z-docosahexaenoyl)-sn-glycero-3-cytidine-5'-diphosphate + diphosphate [RHEA:45668]
  1,2-di-(9Z,12Z-octadecadienoyl)-sn-glycero-3-phosphate + CTP + H(+) => 1,2-di-(9Z,12Z-octadecadienoyl)-sn-glycero-3-cytidine-5'-diphosphate + diphosphate [RHEA:45672]
  1,2-di-(9Z-octadecenoyl)-sn-glycero-3-phosphate + CTP + H(+) => 1,2-di-(9Z-octadecenoyl)-sn-glycero-3-cytidine-5'-diphosphate + diphosphate [RHEA:45676]
  Location: Endoplasmic reticulum membrane; Multi-pass membrane protein
  Function: Catalyzes the conversion of phosphatidic acid (PA) to CDP-diacylglycerol (CDP-DAG), an essential intermediate in the synthesis of phosphatidylglycerol, cardiolipin and phosphatidylinositol (PubMed:29253589). Exhibits specificity for the nature of the acyl chains at the sn-1 and sn-2 positions in the substrate, PA and the preferred acyl chain composition is 1-stearoyl-2-arachidonoyl-sn-phosphatidic acid (By similarity). Plays an important role in regulating the growth and maturation of lipid droplets which are storage organelles at the center of lipid and energy homeostasis (By similarity).
Step 3 of 3: Phosphatidate cytidylyltransferase, mitochondrial, gene Tamm41, UniProt D3ZKT0, EC 2.7.7.41
  a 1,2-diacyl-sn-glycero-3-phosphate + CTP + H(+) => a CDP-1,2-diacyl-sn-glycerol + diphosphate [RHEA:16229] PMID:29253589
  Cofactors: Mg(2+)
  Location: Mitochondrion inner membrane; Peripheral membrane protein; Matrix side
  Evidence for the pathway: curator inference (PMID:29253589)
